CAMKK1
Organism: Homo sapiens

Complexes listed under this subunit:
- CAMKK1 x2 [PDB; PDB:6cd6, PDB:6ccf]